# TERT-RMRP complex
Organism: Homo sapiens
Complex Portal accession: CPX-20

A ribonucleoprotein complex that has RNA-directed RNA polymerase (RdRP) activity and produces double-stranded RNAs that can be processed into small interfering RNA in a DICER (Q9UPY3)-dependent manner.

Properties: Composed of telomerase reverse transcriptase (TERT) and the non-coding RNA component of mitochondrial RNA processing endoribonuclease (RMRP).

Gene Ontology: TERT-RMRP complex (GO:1990572); RNA-directed 5'-3' RNA polymerase activity (GO:0003968); production of siRNA involved in RNA interference (GO:0030422)

Components:
- TERT (Telomerase reverse transcriptase, UniProt O14746)
- RNA URS000075C8FA_9606

Disease: Cartilage-hair hypoplasia [MONDO:0009595]: A form of short-limbed dwarfism due to skeletal dysplasia.
EC: 2.7.7.49
Rhea reactions: RHEA:22508
Evidence: physical interaction evidence used in manual assertion (ECO:0000353); intact:EBI-9875772
References: PMID 19701182